LYRM4 (Homo sapiens): relations recorded in Comparative Toxicogenomics Database

LYRM4 is affected by Vitamin E [PMID 19244175]; Zinc deficiency [PMID 22171008]; aflatoxin B1 [PMID 30157460]; all-trans-retinoic acid [PMID 21934132, 33167477]; benzo[a]pyrene [PMID 27901495]; bisphenol A [PMID 31601247]; cyclosporin A [PMID 20106945]; formaldehyde [PMID 23649840]; fulvestrant [PMID 31601247]; lipopolysaccharide [PMID 31059760]; methyl methanesulfonate [PMID 23649840]; paracetamol [PMID 25704631, 31059760]; valproic acid [PMID 25979313, 29154799].